SynGO synapse annotation of Ctnnb1
GO-CAM causal activity model. Organism: Mus musculus.
Rationale: The paper examines the localization of alphaN-Catenin and Beta-Catenin using pre-embedding immunogold labeling for electron micropscopy. Catenins are cytoplasmatic proteins that bind the Cadherin family of transmembrane proteins. Figure 3: localization in the adult cerebellar nucleus. 3D: Immunogold staining for beta-catenin, showing clusters of beta-catenin localized at the synaptic junctions as at both the pre- the postsynaptic plasma membranes. The clusters appear to be located at the rim of transmitter release zones and are partially associated with synaptic vesicle clusters. Figure 4D: analysis at the cerebral cortex: in axo-spinous synapses (Fig. 4D), the immunolabeling was bordering the release sites and associated with vesicle culsters. The above findings suggest both a pre- and postsynaptic localization for beta-Catenin. *Antibody: 'To detect beta-catenin, we used mouse mAb 5H10 or rabbit polyclonal antibodies (Shibamoto et al., 1995).'. Experimental description: 'Animals: ICR mice and newly hatched chickens were used'

Annotated activities:
1. activity of Ctnnb1 [electron microscopy, immunodetection assay: PMID 8909549]
   occurs in: presynaptic active zone cytoplasmic component (part of cerebral cortex) [PMID 8909549]

2. activity of Ctnnb1 [electron microscopy, immunodetection assay: PMID 8909549]
   occurs in: presynaptic active zone cytoplasmic component (part of cerebellum) [PMID 8909549]

Gene products: Ctnnb1